Pentosans (cpd12808) in ModelSEED biochemistry

Formed in:
- UDP-xylose <=> UDP + Pentosans (rxn06004)
- UDP-L-arabinose <=> UDP + Pentosans (rxn06308)